UHRF1 and SMARCA3 mediate histone H3 ubiquitination (H3K18ub and H3K23ub), promoting DNMT1 recruitment at hemimethylated DNA (Human).
Organism: Homo sapiens
Type: Gene Ontology causal activity model
Gene products: DNMT1, HLTF, SUV39H1, UHRF1

Activities:
1. hemi-methylated DNA-binding, enabled by UHRF1 [direct assay: PMID 17673620]
   occurs in: replication fork [PMID 17673620]
   part of: chromosomal DNA methylation maintenance following DNA replication [PMID 17673620]
   directly positively regulates (+) step 6 (UHRF1 histone H3K18 ubiquitin ligase activity) [direct assay: PMID 17673620]

2. histone H3K9me2/3 reader activity, enabled by HLTF [direct assay: PMID 40680746]
   occurs in: chromatin [PMID 39142279]
   part of: chromosomal DNA methylation maintenance following DNA replication [PMID 40680746]
   directly positively regulates (+) step 3 (HLTF histone H3K23 ubiquitin ligase activity) [direct assay: PMID 21489993]

3. histone H3K23 ubiquitin ligase activity, enabled by HLTF [direct assay: PMID 40680746]
   occurs in: chromatin [PMID 39142279]
   part of: protein localization to chromatin (part of chromosomal DNA methylation maintenance following DNA replication) [PMID 40680746]
   provides input for step 4 (DNMT1 histone H3K23ub reader activity) [direct assay: PMID 40680746]

4. histone H3K23ub reader activity, enabled by DNMT1 [direct assay: PMID 29053958]
   occurs in: heterochromatin [PMID 29053958]
   part of: chromosomal DNA methylation maintenance following DNA replication [PMID 26070743]
   directly positively regulates (+) step 9 (DNMT1 DNA (cytosine-5-)-methyltransferase activity) [direct assay: PMID 29053958]

5. histone H3K9me2/3 reader activity, enabled by UHRF1 [direct assay: PMID 21489993]
   occurs in: replication fork [PMID 17673620]
   part of: chromosomal DNA methylation maintenance following DNA replication [PMID 21489993]
   directly positively regulates (+) step 6 (UHRF1 histone H3K18 ubiquitin ligase activity) [direct assay: PMID 21489993]

6. histone H3K18 ubiquitin ligase activity, enabled by UHRF1 [direct assay: PMID 27595565]
   occurs in: replication fork [PMID 17673620]
   part of: protein localization to chromatin (part of chromosomal DNA methylation maintenance following DNA replication) [PMID 27595565]
   indirectly positively regulates (+) step 7 (SUV39H1 histone H3K9 trimethyltransferase activity) [direct assay: PMID 39631394]
   provides input for step 8 (DNMT1 histone H3K18ub reader activity) [direct assay: PMID 27595565]

7. histone H3K9 trimethyltransferase activity, enabled by SUV39H1 [direct assay: PMID 10949293]
   occurs in: heterochromatin [PMID 10949293]
   part of: heterochromatin formation [PMID 10949293]

8. histone H3K18ub reader activity, enabled by DNMT1 [direct assay: PMID 29053958]
   occurs in: heterochromatin [PMID 29053958]
   part of: chromosomal DNA methylation maintenance following DNA replication [PMID 26070743]
   directly positively regulates (+) step 9 (DNMT1 DNA (cytosine-5-)-methyltransferase activity) [direct assay: PMID 29053958]

9. DNA (cytosine-5-)-methyltransferase activity, enabled by DNMT1 [direct assay: PMID 21745816]
   occurs in: heterochromatin [PMID 29053958]
   part of: chromosomal DNA methylation maintenance following DNA replication [PMID 26070743]